Organism: Homo sapiens
Source: CORUM
Cell line: lung epithelial A549 cells
Purification: confocal microscopy
Reference: PMID 16731946

Subunits (2):
- MAVS (mitochondrial antiviral signaling protein): Mitochondrial antiviral-signaling protein
- IKBKE (inhibitor of nuclear factor kappa B kinase subunit epsilon): Inhibitor of nuclear factor kappa-B kinase subunit epsilon

Complex: IKBKE-MAVS complex
Vesicular stomatitis virus infection of lung epithelial A549 cells induces the binding of IKKepsilon (IKBKE) to MAVS at the mitochondrial membrane. Hepatitis C virus NS3-4A protease specifically cleaves the MAVS-IKKepsilon complex from the mitochondria as part of its immune evasion strategy. (PMID:16731946)
Synonyms: MAVS-IKKepsilon complex
Functions: pattern recognition receptor signaling pathway; modulation by virus of host process; mitochondrial membrane; RIG-I signaling pathway; response to dsRNA; innate immune response; defense response to virus
